RHEA:67680: a long-chain fatty acyl-CoA + H2O = a long-chain fatty acid + CoA + H(+)

Left side:
- a long-chain fatty acyl-CoA [long-chain fatty acyl-CoA(4−)]: CHEBI:83139; formula C22H31N7O17P3SR, charge -4; SMILES *C(=O)SCCNC(=O)CCNC(=O)[C@H](O)C(C)(C)COP(=O)([O-])OP(=O)([O-])OC[C@H]1O[C@@H](n2cnc3c(N)ncnc32)[C@H](O)[C@@H]1OP(=O)([O-])[O-]
- H2O [water]: CHEBI:15377; formula H2O, charge 0; SMILES O
Right side:
- a long-chain fatty acid [long-chain fatty acid anion]: CHEBI:57560; formula CO2R, charge -1; SMILES *C(=O)[O-]
- CoA [coenzyme A(4−)]: CHEBI:57287; formula C21H32N7O16P3S, charge -4; SMILES CC(C)(COP(=O)([O-])OP(=O)([O-])OC[C@H]1O[C@@H](n2cnc3c(N)ncnc32)[C@H](O)[C@@H]1OP(=O)([O-])[O-])[C@@H](O)C(=O)NCCC(=O)NCCS
- H(+) [hydron]: CHEBI:15378; formula H, charge 1; SMILES [H+]
Reaction SMILES (left to right): *C(=O)SCCNC(=O)CCNC(=O)[C@H](O)C(C)(C)COP(=O)([O-])OP(=O)([O-])OC[C@H]1O[C@@H](N2C=NC3=C2N=CN=C3N)[C@H](O)[C@@H]1OP(=O)([O-])[O-].[H]O[H]>>*C(=O)[O-].CC(C)(COP(=O)([O-])OP(=O)([O-])OC[C@H]1O[C@@H](N2C=NC3=C2N=CN=C3N)[C@H](O)[C@@H]1OP(=O)([O-])[O-])[C@@H](O)C(=O)NCCC(=O)NCCS.[H+]
Status: approved, chemically balanced.
Gene Ontology function: GO:0052816 long-chain fatty acyl-CoA hydrolase activity
Cross-references: Reactome R-HSA-5690043.7; Reactome R-HSA-5690066.5; MetaCyc RXN-16395; KEGG R09450
Specific form of: a fatty acyl-CoA + H2O = a fatty acid + CoA + H(+) (RHEA:16781)
General form of 23 reaction(s):
- hexadecanoyl-CoA + H2O = hexadecanoate + CoA + H(+) (RHEA:16645)
- octadecanoyl-CoA + H2O = octadecanoate + CoA + H(+) (RHEA:30139)
- tetradecanoyl-CoA + H2O = tetradecanoate + CoA + H(+) (RHEA:40119)
- (9Z)-hexadecenoyl-CoA + H2O = (9Z)-hexadecenoate + CoA + H(+) (RHEA:40131)
- (9Z)-tetradecenoyl-CoA + H2O = (9Z)-tetradecenoate + CoA + H(+) (RHEA:40135)
- (9Z)-octadecenoyl-CoA + H2O = (9Z)-octadecenoate + CoA + H(+) (RHEA:40139)
- (9Z,12Z)-octadecadienoyl-CoA + H2O = (9Z,12Z)-octadecadienoate + CoA + H(+) (RHEA:40143)
- eicosanoyl-CoA + H2O = eicosanoate + CoA + H(+) (RHEA:40147)
- (5Z,8Z,11Z,14Z)-eicosatetraenoyl-CoA + H2O = (5Z,8Z,11Z,14Z)-eicosatetraenoate + CoA + H(+) (RHEA:40151)
- pristanoyl-CoA + H2O = 2,6,10,14-tetramethylpentadecanoate + CoA + H(+) (RHEA:40415)
- phytanoyl-CoA + H2O = 3,7,11,15-tetramethylhexadecanoate + CoA + H(+) (RHEA:40419)
- (9E)-octadecenoyl-CoA + H2O = (9E)-octadecenoate + CoA + H(+) (RHEA:40723)
- docosanoyl-CoA + H2O = docosanoate + CoA + H(+) (RHEA:40783)
- (3S)-hydroxytetradecanoyl-CoA + H2O = (3S)-hydroxytetradecanoate + CoA + H(+) (RHEA:54976)
- (3E,5Z)-tetradecadienoyl-CoA + H2O = (3E,5Z)-tetradecadienoate + CoA + H(+) (RHEA:55044)
- 2-methyloctadecanoyl-CoA + H2O = 2-methyloctadecanoate + CoA + H(+) (RHEA:59940)
- prostaglandin F2alpha-CoA + H2O = prostaglandin F2alpha + CoA + H(+) (RHEA:59948)
- (11Z)-octadecenoyl-CoA + H2O = (11Z)-octadecenoate + CoA + H(+) (RHEA:65240)
- hexadecanedioyl-CoA + H2O = hexadecanedioate + CoA + H(+) (RHEA:67696)
- (4Z,7Z,10Z,13Z,16Z,19Z)-docosahexaenoyl-CoA + H2O = (4Z,7Z,10Z,13Z,16Z,19Z)-docosahexaenoate + CoA + H(+) (RHEA:67700)
- (5Z,8Z,11Z,14Z,17Z)-eicosapentaenoyl-CoA + H2O = (5Z,8Z,11Z,14Z,17Z)-eicosapentaenoate + CoA + H(+) (RHEA:67712)
- (11Z)-eicosenoyl-CoA + H2O = (11Z)-eicosenoate + CoA + H(+) (RHEA:83071)
- (9Z)-eicosenoyl-CoA + H2O = (9Z)-eicosenoate + CoA + H(+) (RHEA:83355)

Enzymes curated in Swiss-Prot (11 proteins, 8 organisms):
- Escherichia coli (strain K12): yigI, Medium/long-chain acyl-CoA thioesterase YigI (P0ADP2; experimental; PMID:35876515)
- Homo sapiens (Human): ACOT7, Cytosolic acyl coenzyme A thioester hydrolase (O00154; physiological direction left-to-right; experimental; PMID:10578051); ABCD3, ATP-binding cassette sub-family D member 3 (P28288; physiological direction left-to-right; curator inference; PMID:24333844, PMID:29397936, PMID:39223112, PMID:41428872)
- Mus musculus (Mouse): Abcd3, ATP-binding cassette sub-family D member 3 (P55096; physiological direction left-to-right; by similarity); Acot7, Cytosolic acyl coenzyme A thioester hydrolase (Q91V12; physiological direction left-to-right; experimental; PMID:15288813)
- Rattus norvegicus (Rat): Abcd3, ATP-binding cassette sub-family D member 3 (P16970; physiological direction left-to-right; by similarity); Acot7, Cytosolic acyl coenzyme A thioester hydrolase (Q64559; physiological direction left-to-right; experimental; PMID:7906114)
- Escherichia coli O6:H1 (strain CFT073 / ATCC 700928 / UPEC): yigI, Medium/long-chain acyl-CoA thioesterase YigI (P0ADP3; by similarity)
- Salmonella typhi: yigI, Medium/long-chain acyl-CoA thioesterase YigI (P0A1U1; by similarity)
- Salmonella typhimurium (strain LT2 / SGSC1412 / ATCC 700720): yigI, Medium/long-chain acyl-CoA thioesterase YigI (P0A1U0; by similarity)
- Shigella flexneri: yigI, Medium/long-chain acyl-CoA thioesterase YigI (P0ADP4; by similarity)

Literature: PMID:29397936
